Operon: yueH to pncB operon
Species: Bacillus subtilis 168
Database: SubtiWiki

Genes in order:
1. yueH (BSU_31780): unknown
2. yueI (BSU_31770): unknown
3. pncA (BSU_31760): nicotinamidase
4. pncB (BSU_31750): nicotinamide phosphoribosyltransferase
